NAD metabolism in oncogene-induced senescence and mitochondrial dysfunction-associated senescence
Organism: Homo sapiens. WikiPathways WP5046.
Classified as: cellular senescence pathway; nicotinamide adenine dinucleotide metabolic pathway

The uppermost part of the pathway includes part of the general NAM salvage pathway in the cytosol as it is relevant to senescence-induced changes to NAD metabolism. In this pathway, NAD levels are maintained through recycling back to NAD from nicotinamide (NAM) and nicotinamide mononucleotide (NMN) (Braidy et al., 2019). The conversion from NAM to NMN is catalyzed by nicotinamide phosphoribosyltransferase (NAMPT), while the conversion from NMN to NAD is catalyzed by nicotinamide mononucleotide adenylyl transferases (NMNATs). Other sources, such as nicotinic acid (NA) and nicotinamid riboside (NR), are not shown here as they are not affected by senescence, at least from current research. OIS-specific interactions are highlighted in orange, while MiDAS-specific interactions are highlighted in purple. General interactions for both (or other senescent types) remain a black color.

The OIS pathway, induced by Ras singalling in this case, results in the upregulation of HMGA1, and stimulation of the NAMPT enzyme (Nacarelli et al., 2019). Resulting increased levels of NMN (the direct metabolite of NAMPT) translate to increased NAD levels, and a high NAD-NADH ratio. This leads to decreased ADP-ATP levels, which causes a decreased phosphorylated AMPK expression (Nacarelli et al., 2019). This interaction causes increased p38 and p65 activation, and increased NF-κB activity. The  NF-κB signalling pathway has been known to play a key role in the promotion of the proinflammatory SASP (Freund et al., 2011). Furthermore, this is correlated with increased expression of interleukins IL1B, IL6 and IL8, all key factors in the proinflammatory wave of the SASP. In addition, Nacarelli et al. (2019) found that the proinflammatory environment created as a result of the increased NAD-NADH ratio leads to acceleration of cancer progression. NAMPT upregulation through HMGA1 also resulted in the expression of senescence markers SA-ß-gal, p16 and p21. The resulting phenotype from this high NAD-NADH ratio is a high proinflammatory SASP.  

Malate is another important metabolite in redox reactions and in many senescence types, including OIS and MiDAS. Of interest to NAD metabolism is the malate-aspartate shuttle, where NADH is transferred from the cytosol to the mitochondrial matrix through malate dehydrogenase 1 (MDH1) (Lee et al., 2012). In senescence, levels of MDH1 decrease. On the other hand, decreased activity of MDH1 can induce a senescence response. This reduction in MDH1 activity results in a decreased cytosolic NAD-NADH. Lastly, this inhibition may result in loss of cell proliferation due to the requirement of aspartate synthesis in response to inhibition of the electron transport chain (Birsoy et al., 2015).

Mitochondrial dysfunction-associated senescence (MiDAS), on the other hand, causes a decrease in the NAD-NADH ratio, which induces three main responses: (1) the inhibition of sirtuins, (2) the activation of AMPK and (3) the inhibition of PARP which blocks the NF-kB pathway. First, low levels of NAD+ decrease sirtuin activity. A decrease in the activity of SIRT3 and  SIRT5, located in the mitochondria, is associated with the activation of cell senescence (Wiley et al., 2016)). Second, a decreased NAD+/NADH ratio activates AMPK and p53, which inhibits the RNA binding protein Hu antigen R (HuR) from degrading the mRNAs encoding the cyclin-dependent kinase inhibitors, p21 and p16INK4a. This increases the activity of the pRB tumor suppressor, resulting in cell proliferation and growth arrest ((Wiley et al., 2016)). Additionally, p53 activation leads to the release of SASPs that lack IL-1-dependent factors but include the secretion of anti-inflammatory cytokine IL-10 and high levels of the pro-inflammatory cytokines CCL27 and TNF-α (Wiley et al., 2016). The activation of p53 also reduces glycolysis and promotes mitochondrial respiration, by inhibiting phosphoglycercate mutase (PGM) and inducing the expression of synthesis of cytochrome c oxidase 2 (SCO2). Furthermore, p53 activation inhibits the pentose phosphate pathway (PPP) by binding to glucose-6-phosphate dehydrogenase (G6PDH). Lastly, the low NAD+,NADH ratio inhibits ADP-ribose donor for poly-ADP ribose polymerase (PARP), which consecutively inhibits the NF-kB pathway. A downregulated NF-κB pathway then contributes to the pathogenic processes of various inflammatory diseases as well as the expression of various proinflammatory SASPs (Liu et al., 2017). 

As visible in this pathway, when senescence is induced by either OIS or MiDAS distinguishable effects on NAD metabolism are evident. Not only do these stimuli release distinct SASPs, but they exhibit distinct responses on the NAD-NADH ratio and subsequent related pathways. While MiDAS leads to a decrease in the NAD-NADH ratio, OIS causes an increase in this ratio and the NAD+ levels.

How the pathway is wired (the order is not curated; it follows the arrows of the diagram):
1. [Oncogene induced senescence] [CYTOPLASM] leads to HMGA1 [CYTOPLASM] (dashed line)
2. HMGA1 [CYTOPLASM] stimulates NAMPT [CYTOPLASM] (PMID 30778219)
3. [Fatty acid beta oxidation] [CYTOPLASM] leads to NAD [CYTOPLASM]
4. [Fatty acid beta oxidation] [CYTOPLASM] <-> High proinflammatory SASP [CYTOPLASM] (PMID 30778219)
5. NAD [CYTOPLASM] is converted to Nicotinamide [CYTOPLASM] (catalysed by PARP1 [CYTOPLASM], (SIRT1, SIRT2); PMID 20725615, 19052657)
6. NAD [CYTOPLASM] + Pyruvate [CYTOPLASM] <=> NADH [CYTOPLASM] + lactate [CYTOPLASM]
7. Nicotinamide [CYTOPLASM] is converted to NMN [CYTOPLASM] (also taking part, side not shown in the drawing: PRPP [CYTOPLASM]; catalysed by NAMPT [CYTOPLASM])
8. NMN [CYTOPLASM] stimulates NAD [CYTOPLASM] (catalysed by NMNAT2 [CYTOPLASM])
9. NADH [CYTOPLASM] stimulates NAD/NADH [CYTOPLASM]
10. NAD/NADH [CYTOPLASM] inhibits PARP1 [CYTOPLASM] (PMID 27304503)
11. NAD/NADH [CYTOPLASM] inhibits ADP/ATP [CYTOPLASM] (PMID 30778219)
12. NAD/NADH [CYTOPLASM] stimulates ADP/ATP [CYTOPLASM]
13. NAD/NADH [CYTOPLASM] inhibits (SIRT5, SIRT3) (PMID 26686024)
14. PARP1 [CYTOPLASM] inhibits [Canonical NF-KB pathway] [CYTOPLASM] (PMID 21646373, 27304503)
15. [Canonical NF-KB pathway] [CYTOPLASM] stimulates (IL1B, IL6, IL8) (PMID 30778219)
16. [Canonical NF-KB pathway] [CYTOPLASM] stimulates High proinflammatory SASP [CYTOPLASM]
17. (IL1B, IL6, IL8) stimulates High proinflammatory SASP [CYTOPLASM] (PMID 30778219)
18. High proinflammatory SASP [CYTOPLASM] stimulates Pyruvate [CYTOPLASM]
19. High proinflammatory SASP [CYTOPLASM] stimulates [TCA cycle] [MITOCHONDRIA]
20. High proinflammatory SASP [CYTOPLASM] stimulates [Mitochondrial oxidative phosphorylation] [MITOCHONDRIA] (PMID 30778219)
21. High proinflammatory SASP [CYTOPLASM] stimulates Cell senescence [CYTOPLASM]
22. High proinflammatory SASP [CYTOPLASM] stimulates Promotion of cancer progression [CYTOPLASM] (PMID 30778219)
23. High proinflammatory SASP [CYTOPLASM] leads to (SA-B-Gal, p21, p16) (PMID 30778219)
24. [TCA cycle] [MITOCHONDRIA] stimulates High proinflammatory SASP [CYTOPLASM]
25. Cell senescence [CYTOPLASM] inhibits MDH1 [CYTOPLASM] (PMID 27304503)
26. MDH1 [CYTOPLASM] inhibits NAD/NADH [CYTOPLASM] (PMID 22971926)
27. MDH1 [CYTOPLASM] stimulates Cell senescence [CYTOPLASM] (PMID 27304503, 22971926)
28. (SA-B-Gal, p21, p16) stimulates pRB (RB1) RNA [CYTOPLASM]
29. pRB (RB1) RNA [CYTOPLASM] stimulates [Glycolysis] [CYTOPLASM] (PMID 26009982)
30. pRB (RB1) RNA [CYTOPLASM] stimulates Growth arrest [CYTOPLASM]
31. [Glycolysis] [CYTOPLASM] stimulates NAD/NADH [CYTOPLASM]
32. ADP/ATP [CYTOPLASM] stimulates AMPKa1 (PRKAA1) [CYTOPLASM] (PMID 26890602, 30778219)
33. AMPKa1 (PRKAA1) [CYTOPLASM] inhibits HuR (ELAVL1) [CYTOPLASM]
34. AMPKa1 (PRKAA1) [CYTOPLASM] stimulates Transcription factor p65 (RELA) [CYTOPLASM] (PMID 30778219)
35. AMPKa1 (PRKAA1) [CYTOPLASM] stimulates TP53 [CYTOPLASM]
36. HuR (ELAVL1) [CYTOPLASM] is converted to (SA-B-Gal, p21, p16)
37. HuR (ELAVL1) [CYTOPLASM] is converted to (SA-B-Gal, p21, p16) (PMID 26686024)
38. Transcription factor p65 (RELA) [CYTOPLASM] stimulates High proinflammatory SASP [CYTOPLASM] (PMID 30778219)
39. TP53 [CYTOPLASM] inhibits GLUT1 (SLC2A1) (PMID 27304503)
40. TP53 [CYTOPLASM] stimulates [Glycolysis] [CYTOPLASM] (PMID 27304503)
41. TP53 [CYTOPLASM] inhibits GLUT4 (SLC2A4) (PMID 27304503)
42. TP53 [CYTOPLASM] stimulates (CCL27, IL-10, TNFA) (PMID 27304503)
43. TP53 [CYTOPLASM] inhibits p38 MAPK [CYTOPLASM]
44. TP53 [CYTOPLASM] inhibits PGM [CYTOPLASM]
45. TP53 [CYTOPLASM] inhibits G6PDH [CYTOPLASM]
46. TP53 [CYTOPLASM] inhibits (IL1B, IL6, IL8) (PMID 26686024)
47. TP53 [CYTOPLASM] stimulates SCO2 [CYTOPLASM]
48. p38 MAPK [CYTOPLASM] stimulates [Canonical NF-KB pathway] [CYTOPLASM] (PMID 30778219)
49. PGM [CYTOPLASM] inhibits [Glycolysis] [CYTOPLASM] (PMID 26686024)
50. G6PDH [CYTOPLASM] stimulates Pentose phospate pathway [CYTOPLASM] (PMID 26686024)
51. Pentose phospate pathway [CYTOPLASM] leads to PRPP [CYTOPLASM]
52. SCO2 [CYTOPLASM] stimulates [Mitochondrial oxidative phosphorylation] [MITOCHONDRIA] (PMID 30778219)
53. (SIRT5, SIRT3) stimulates Cell senescence [CYTOPLASM] (PMID 26686024)
54. Mitochondrial dysfunction- associated senescence [CYTOPLASM] inhibits NAD/NADH [CYTOPLASM] (PMID 30778219)
55. OAA [CYTOPLASM] is converted to Malate [CYTOPLASM] (catalysed by MDH1 [CYTOPLASM])
56. Malate [CYTOPLASM] leads to Malate [MITOCHONDRIA]
57. Malate [MITOCHONDRIA] leads to OAA [MITOCHONDRIA] (catalysed by MDH2 [MITOCHONDRIA])
58. OAA [MITOCHONDRIA] leads to Aspartate [MITOCHONDRIA] (catalysed by GOT2 [MITOCHONDRIA])
59. Aspartate [MITOCHONDRIA] is converted to Aspartate [MITOCHONDRIA]
60. Aspartate [MITOCHONDRIA] leads to OAA [CYTOPLASM] (catalysed by GOT1 [CYTOPLASM])

Members (27): RB1, G6PD, SLC2A4, SCO2, MDH2, GOT2, IL1B, p38 MAPK, HMGA1, SLC2A1, CCL27, ELAVL1, GOT1, SIRT5, IL6, RELA, NMNAT2, PARP1, SIRT1, IL-10, SIRT2, PRKAA1, NAMPT, TP53, SIRT3, MDH1, TNFA

Compounds: NMN (CHEBI:16171), Aspartate (ChEBI 35391), Malate (CHEBI:30797), OAA (CHEBI:132560), PRPP (CHEBI:17111), Pyruvate (CHEBI:15361), lactate (CHEBI:24996), PGM (CHEBI:33365), NADH (HMDB01487), NAD (HMDB00902), Nicotinamide (CHEBI:17154), IL8 (CHEBI:138181)

Linked pathways: Fatty acid beta oxidation; Canonical NF-KB pathway; Glycolysis; Oncogene induced senescence; Mitochondrial oxidative phosphorylation; TCA cycle
Diagram labels: CYTOPLASM; MITOCHONDRIA
References:
- Horenstein AL et al. (2009) CD38 and CD157 ectoenzymes mark cell subsets in the human corneal limbus. Mol Med. PMID 19052657
- Takebayashi S et al. (2015) Retinoblastoma protein promotes oxidative phosphorylation through upregulation of glycolytic genes in oncogene-induced senescent cells. Aging Cell. PMID 26009982
- Han X et al. . PMID 26890602
- Surjana D et al. (2010) Role of nicotinamide in DNA damage, mutagenesis, and DNA repair. J Nucleic Acids. PMID 20725615
- Ohanna M et al. (2011) Senescent cells develop a PARP-1 and nuclear factor-{kappa}B-associated secretome (PNAS). Genes Dev. PMID 21646373
- Lee SM et al. (2012) Cytosolic malate dehydrogenase regulates senescence in human fibroblasts. Biogerontology. PMID 22971926
- Nacarelli T et al. (2019) NAD+metabolism governs the proinflammatory senescence-associated secretome. Nat Cell Biol. PMID 30778219
- Wiley CD et al. (2016) From Ancient Pathways to Aging Cells-Connecting Metabolism and Cellular Senescence. Cell Metab. PMID 27304503
- Wiley CD et al. (2016) Mitochondrial Dysfunction Induces Senescence with a Distinct Secretory Phenotype. Cell Metab. PMID 26686024